PPP1R3B
Organism: Homo sapiens
Identifier: Q86XI6
Protein name: Protein phosphatase 1 regulatory subunit 3B

Regulation collected from pathway and interaction resources:
1. NHLRC1 (E3 ubiquitin-protein ligase NHLRC1) inhibits PPP1R3B [SIGNOR; PMID 18029386]
2. FOXP3 (Forkhead box protein P3) regulates transcription of PPP1R3B [HTRIdb; PMID 20554955]
3. Binding partners, no direction known: PPP1CA [HINT, HPRD, HuRI, IntAct, Lit-BM-17, SPIKE; PMID 33961781, 15231748, 32296183, 26186194]; PPP1CC [HINT, HuRI, IntAct; PMID 33961781, 32296183]; PYGB [HINT, HuRI, IntAct; PMID 33961781, 32296183]

Intercellular roles and location: intracellular